Data on one enzyme class from the literature (BRENDA)
Reaction: 4-hydroxycinnamoyl-CoA + an anthocyanidin 3,5-di-O-beta-D-glucoside = CoA + anthocyanidin 3-O-beta-D-glucoside 5-O-beta-D-(6-O-4-hydroxycinnamoylglucoside)

Substrates and products:
- 2-(3,4-dihydroxyphenyl)-3-[[6-O-[(2E)-3-[4-(beta-D-glucopyranosyloxy)phenyl]prop-2-enoyl]-beta-D-glucopyranosyl-(1-6)-[2-O-[(2E)-3-(4-hydroxy-3,5-dimethoxyphenyl)prop-2-enoyl]-beta-D-xylopyranosyl-(1-2)]-beta-D-glucopyranosyl]oxy]-7-hydroxychromenium-5-yl beta-D-glucopyranoside + malonyl-CoA -> 5-[[6-O-(carboxyacetyl)-beta-D-glucopyranosyl]oxy]-2-(3,4-dihydroxyphenyl)-7-hydroxychromenium-3-yl 6-O-[(2E)-3-[4-(beta-D-glucopyranosyloxy)phenyl]prop-2-enoyl]-beta-D-glucopyranosyl-(1-6)-[2-O-[(2E)-3-(4-hydroxy-3,5-dimethoxyphenyl)prop-2-enoyl]-beta-D-xylopyranosyl-(1-2)]-beta-D-glucopyranoside + CoA (cyanindin A10); Arabidopsis thaliana [DAuria 2007]
- 2-(3,4-dihydroxyphenyl)-3-[[6-O-[(2E)-3-[4-(beta-D-glucopyranosyloxy)phenyl]prop-2-enoyl]-beta-D-glucopyranosyl-(1-6)-[beta-D-xylopyranosyl-(1-2)]-beta-D-glucopyranosyl]oxy]-7-hydroxychromenium-5-yl beta-D-glucopyranoside + malonyl-CoA -> 5-[[6-O-(carboxyacetyl)-beta-D-glucopyranosyl]oxy]-2-(3,4-dihydroxyphenyl)-7-hydroxychromenium-3-yl 6-O-[(2E)-3-[4-(beta-D-glucopyranosyloxy)phenyl]prop-2-enoyl]-beta-D-glucopyranosyl-(1-6)-[beta-D-xylopyranosyl-(1-2)]-beta-D-glucopyranoside + CoA (cyanindin A6, malonylation occurs exclusively on the 5-O-glucose); Arabidopsis thaliana [DAuria 2007]
- cyanidin-3,5-O-beta-D-diglucoside + 4-coumaroyl-CoA -> CoA + cyanidin 3-O-beta-D-glucoside-5-O-(6-O-4-coumaroyl)-beta-D-glucoside; Gentiana triflora [Fujiwara 1997]
- cyanidin-3,5-O-beta-D-diglucoside + caffeoyl-CoA -> CoA + cyanidin 3-O-beta-D-glucoside-5-O-(6-O-caffeoyl)-beta-D-glucoside; Gentiana triflora [Fujiwara 1997]
- cyanin + malonyl-CoA -> 5-[[6-O-(carboxyacetyl)-b-D-glucopyranosyl]oxy]-2-(3,4-dihydroxyphenyl)-7-hydroxychromenium-3-yl beta-D-glucopyranoside + CoA; Arabidopsis thaliana [DAuria 2007]
- delphinidin 3,5-di-O-beta-D-glucoside + 4-coumaroyl-CoA -> CoA + delphinidin 3-O-beta-D-glucoside-5-O-(6-O-4-coumaroyl)-beta-D-glucoside; Gentiana triflora [Fujiwara 1997]
- delphinidin 3,5-di-O-beta-D-glucoside + caffeoyl-CoA -> CoA + delphinidin 3-O-beta-D-glucosyl-5-O-(6-O-caffeoyl-beta-D-glucoside); Gentiana triflora [Fujiwara 1997]
- malvin + malonyl-CoA -> 5-[[6-O-(carboxyacetyl)-beta-D-glucopyranosyl]oxy]-7-hydroxy-2-(4-hydroxy-3,5-dimethoxyphenyl)chromenium-3-yl beta-D-glucopyranoside + CoA; Arabidopsis thaliana [DAuria 2007]

Metals and ions:
- Mn2+ (strongly enhances activity); Gentiana triflora [Fujiwara 1997]
- Zn2+ (moderately enhances activity); Gentiana triflora [Fujiwara 1997]

Inhibitors (-):
- PCMB (90% inhibition at 0.1 mM, complete inhibition at 1 mM); Gentiana triflora [Fujiwara 1997]

KM:
- 0.0021 mM for malonyl-CoA (2-(3,4-dihydroxyphenyl)-3-[[6-O-[(2E)-3-[4-(beta-D-glucopyranosyloxy)phenyl]prop-2-enoyl]-beta-D-glucopyranosyl-(1-6)-[2-O-[(2E)-3-(4-hydroxy-3,5-dimethoxyphenyl)prop-2-enoyl]-beta-D-xylopyranosyl-(1-2)]-beta-D-glucopyranosyl]oxy]-7-hydroxychromenium-5-yl beta-D-glucopyranoside as cosubstrate); Arabidopsis thaliana [DAuria 2007]
- 0.0076 mM for 2-(3,4-dihydroxyphenyl)-3-[[6-O-[(2E)-3-[4-(beta-D-glucopyranosyloxy)phenyl]prop-2-enoyl]-beta-D-glucopyranosyl-(1-6)-[2-O-[(2E)-3-(4-hydroxy-3,5-dimethoxyphenyl)prop-2-enoyl]-beta-D-xylopyranosyl-(1-2)]-beta-D-glucopyranosyl]oxy]-7-hydroxychromenium-5-yl beta-D-glucopyranoside; Arabidopsis thaliana [DAuria 2007]
- 0.0153 mM for malonyl-CoA (2-(3,4-dihydroxyphenyl)-3-[[6-O-[(2E)-3-[4-(beta-D-glucopyranosyloxy)phenyl]prop-2-enoyl]-beta-D-glucopyranosyl-(1-6)-[beta-D-xylopyranosyl-(1-2)]-beta-D-glucopyranosyl]oxy]-7-hydroxychromenium-5-yl beta-D-glucopyranoside as cosubstrate); Arabidopsis thaliana [DAuria 2007]
- 0.065 mM for caffeoyl-CoA (with delphinidin 3,5-diglucoside as cosubstrate); Gentiana triflora [Fujiwara 1997]
- 0.07 mM for 2-(3,4-dihydroxyphenyl)-3-[[6-O-[(2E)-3-[4-(beta-D-glucopyranosyloxy)phenyl]prop-2-enoyl]-beta-D-glucopyranosyl-(1-6)-[beta-D-xylopyranosyl-(1-2)]-beta-D-glucopyranosyl]oxy]-7-hydroxychromenium-5-yl beta-D-glucopyranoside; Arabidopsis thaliana [DAuria 2007]
- 0.087 mM for cyanidin 3,5-diglucoside (with caffeoyl-CoA as cosubstrate); Gentiana triflora [Fujiwara 1997]
- 0.15 mM for delphinidin 3,5-diglucoside (with caffeoyl-CoA as cosubstrate); Gentiana triflora [Fujiwara 1997]
- 0.167 mM for cyanin; Arabidopsis thaliana [DAuria 2007]
- 0.19 mM for p-Coumaroyl-CoA (with delphinidin 3,5-diglucoside as cosubstrate); Gentiana triflora [Fujiwara 1997]
- 2.26 mM for malvin; Arabidopsis thaliana [DAuria 2007]

Function:
- flavonoid accumulation in the blue- and white-flowered gentian cultivars, overview; Gentiana triflora [Griesser 2008]
- metabolism (overexpression of the acyltransferase gene Vv3AT increases the proportion of acylated anthocyanins in Malbec berries under high temperature); Vitis vinifera [de Rosas 2017]

Source tissue:
- tissue expression analysis; Gentiana triflora, Gentiana scabra x Gentiana triflora [Griesser 2008]
- flower (bud stage and just before anthesis); Gentiana triflora, Gentiana scabra x Gentiana triflora [Griesser 2008]
- flower bud; Gentiana triflora, Gentiana scabra x Gentiana triflora [Griesser 2008]
- fruit (skin); Vitis vinifera [de Rosas 2017]
- leaf; Arabidopsis thaliana, Gentiana triflora, Gentiana scabra x Gentiana triflora [DAuria 2007, Griesser 2008]
- petal; Gentiana triflora, Gentiana scabra x Gentiana triflora [Griesser 2008]
- petal (blue); Gentiana triflora [Fujiwara 1997]

Subunits:
- monomer (1 * 52000, SDS-PAGE); Gentiana triflora [Fujiwara 1997]

Molecular weight:
- 49000 Da (gel filtration); Gentiana triflora [Fujiwara 1997]
- 49550 Da (SDS-PAGE); Arabidopsis thaliana [DAuria 2007]
- 52000 Da (1 * 52000, SDS-PAGE); Gentiana triflora [Fujiwara 1997]
- 55350 Da (SDS-PAGE); Arabidopsis thaliana [DAuria 2007]
- 57000 Da (His-tagged fusion protein, SDS-PAGE); Arabidopsis thaliana [DAuria 2007]

pH optimum:
- 6; Arabidopsis thaliana [DAuria 2007]
- 7.5; Arabidopsis thaliana [DAuria 2007]
- 8-8.5; Gentiana triflora [Fujiwara 1997]

pH range:
- 5.5-10 (active in this range); Gentiana triflora [Fujiwara 1997]

Storage:
- -20°C, 20 mM Tris/HCl, pH 7.0, 0.01 mM (p-aminidinophenyl)methanesulfonyl fluoride, 1 mM DTT, stable for at least 2 years; Gentiana triflora [Fujiwara 1997]

Cloning:
- expression analysis; Gentiana triflora, Gentiana scabra x Gentiana triflora [Griesser 2008]
- expression in Escherichia coli as His-tagged fusion protein; Arabidopsis thaliana [DAuria 2007]

Purification:
- of the recombinant fusion protein using His-tag affinity chromatography; Arabidopsis thaliana [DAuria 2007]

Enzyme: EC 2.3.1.153: anthocyanin 5-(6'''-hydroxycinnamoyltransferase).
Class: Transferases > Acyltransferases > Transferring groups other than aminoacyl groups
Synonyms: Hydroxycinnamoyltransferase, anthocyanidin 3,5-diglucoside 5-O-glucoside-6''-O-, Anthocyanidin 3,5-diglucoside 5-O-glucoside-6''-O-hydroxycinnamoyltransferase, Hydroxycinnamoyl-CoA-anthocyanidin 3,5-diglucoside 5-O-glucoside-6'''-O-hydroxycinnamoyltransferase, Acyltransferase, anthocyanin, Anthocyanin acyltransferase, Hydroxycinnamoyltransferase, anthocyanin, Anthocyanin hydroxycinnamoyltransferase, Gentian 5AT, anthocyanin 5-aromatic acyltransferase, anthocyanidin 5-O-glucoside-6''-O-malonyltransferase, 5AT, Vv3AT
KEGG pathways: Anthocyanin biosynthesis; Biosynthesis of secondary metabolites
MetaCyc pathways: gentiodelphin biosynthesis
Protein:
- Gentiana triflora [Fujiwara 1997]
- 4-6-week-old rosette stage wild type, At3g29590, a mutant line incapable of producing malonylated anthocyanins and transgenic line harboring anRNAi silencing cassette for the enzyme; Arabidopsis thaliana [DAuria 2007]
- white flower cultivar; Gentiana scabra x Gentiana triflora, Gentiana scabra x Gentiana triflora Polano White [Griesser 2008]
- A0A438GF80; Vitis vinifera [de Rosas 2017]
- Q3V5Z1 (Q3V5Z1: blue flower cultivar; Q3V5Z1: white flower cultivar); Gentiana triflora [Griesser 2008]
- Q3V5Z1 (blue flower cultivar); Gentiana triflora Maciry [Griesser 2008]
- Q3V5Z1 (white flower cultivar); Gentiana triflora Homoi [Griesser 2008]
Names used:
- 5AT; Gentiana triflora, Gentiana scabra x Gentiana triflora [Griesser 2008]
- anthocyanidin 5-O-glucoside-6''-O-malonyltransferase (belongs to the BAHD acyltransferase malonyl CoA family); Arabidopsis thaliana [DAuria 2007]
- anthocyanin 5-aromatic acyltransferase; Gentiana triflora, Gentiana scabra x Gentiana triflora [Griesser 2008]
- anthocyanin 5-aromatic acyltransferase (At5MAT); Arabidopsis thaliana [DAuria 2007]
- Vv3AT; Vitis vinifera [de Rosas 2017]

References:
[Fujiwara 1997] Fujiwara, H.; Tanaka, Y.; Fukui, Y.; Nakao, M.; Ashikari, T.; Kusumi, T. Anthocyanin 5-aromatic acyltransferase from Gentiana triflora (1997), Eur. J. Biochem., 249, 45-51.
[DAuria 2007] DAuria, J.C.; Reichelt, M.; Luck, K.; Svatos, A.; Gershenzon, J. Identification and characterization of the BAHD acyltransferase malonyl CoA: anthocyanidin 5-O-glucoside-6-O-malonyltransferase (At5MAT) in Arabidopsis thaliana (2007), FEBS Lett., 581, 872-878.
[Griesser 2008] Griesser, M.; Hoffmann, T.; Bellido, M.L.; Rosati, C.; Fink, B.; Kurtzer, R.; Aharoni, A.; Munoz-Blanco, J.; Schwab, W. Redirection of flavonoid biosynthesis through the down-regulation of an anthocyanidin glucosyltransferase in ripening strawberry fruit (2008), Plant Physiol., 146, 1528-1539.
[de Rosas 2017] de Rosas, I.; Ponce, M.T.; Malovini, E.; Deis, L.; Cavagnaro, B.; Cavagnaro, P. Loss of anthocyanins and modification of the anthocyanin profiles in grape berries of Malbec and Bonarda grown under high temperature conditions (2017), Plant Sci., 258, 137-145 .